Rbl2 (MGI:MGI:105085)
GO-CAM causal activity model. Organism: Mus musculus.

Annotated activities:
- Rbl2 acts causally upstream of or within negative regulation of gene expression [sequence orthology: PMID 25100735]
- Rbl2 has promoter-specific chromatin binding [sequence orthology: PMID 25100735]
Other statements:
- Rbl2 (located in nucleus (part of white adipocyte)) [direct assay: PMID 16513252]
- Rbl2 (located in nucleus) [direct assay: PMID 10082561]
- Rbl2 (part of transcription regulator complex) [direct assay: PMID 10082561]